Curated chemical-gene interactions, Comparative Toxicogenomics Database
Organism: Homo sapiens

The compound affects the activity of protein:
- TP53 (PMID 35435491)

Interactions in context:
- CPNE5 gene SNP affects the susceptibility to the compound (PMID 25622337)
- FHIT gene SNP affects the susceptibility to the compound (PMID 25622337)
- LINC00607 gene SNP affects the susceptibility to the compound (PMID 25622337)
- SPON1 gene SNP affects the susceptibility to the compound (PMID 25622337)
- ZKSCAN5 gene SNP affects the susceptibility to the compound (PMID 25622337)

Effects on cell and tissue processes:
- the compound affects ATP biosynthetic process, in HCT116 Cells (PMID 35435491)
- the compound metabolite affects ATP biosynthetic process, in HCT116 Cells (PMID 35435491)

Compound: 4-nitroso-N-phenylaniline (MeSH C023829)
